# T-box(Phe) regulon

Organism: Oenococcus oeni PSU-1
Source: RegPrecise 3
Regulator type: RNA regulatory element
Size: 2 genes in 1 operons
Method: comparative genomics reconstruction; positions are relative to the first gene's start codon

Regulated operons:
- pheS-pheT. Element: TTAAAAATTTGTGGA... at -243 (score 85.8). Genes: pheS (OEOE_0917): Phenylalanyl-tRNA synthetase alpha chain (EC 6.1.1.20); pheT (OEOE_0918): Phenylalanyl-tRNA synthetase beta chain (EC 6.1.1.20).

Biological process: Amino acid metabolism
Effector: Phe-tRNA
Regulator family: RF00230
Regulog: T-box(Phe) - Lactobacillaceae
